Calcium voltage-gated channel auxiliary alpha2delta subunits
Organism: Homo sapiens
Source: HGNC, mainclass

Members (4):
CACNA2D1, CACNA2D2, CACNA2D3, CACNA2D4